Pathway: glycolysis
Organism: Lawsonia intracellularis (strain PHE/MN1-00)

Class: Carbohydrate degradation

Sub-pathway: D-glyceraldehyde 3-phosphate from glycerone phosphate
Step 1 of 1: Triosephosphate isomerase, gene tpiA (LI1132), UniProt Q1MP91, EC 5.3.1.1
  D-glyceraldehyde 3-phosphate = dihydroxyacetone phosphate [RHEA:18585]
  Location: Cytoplasm
  Function: Involved in the gluconeogenesis. Catalyzes stereospecifically the conversion of dihydroxyacetone phosphate (DHAP) to D-glyceraldehyde-3-phosphate (G3P).
  Evidence for the pathway: by sequence model

Sub-pathway: pyruvate from D-glyceraldehyde 3-phosphate
Step 3 of 5: 2,3-bisphosphoglycerate-independent phosphoglycerate mutase, gene gpmI (LI1015), UniProt Q1MPK8, EC 5.4.2.12
  (2R)-2-phosphoglycerate = (2R)-3-phosphoglycerate [RHEA:15901]
  Cofactors: Mn(2+)
  Evidence for the pathway: by sequence model
Step 4 of 5: Enolase, gene eno (LI0091), UniProt Q1MS78, EC 4.2.1.11
  (2R)-2-phosphoglycerate = phosphoenolpyruvate + H2O [RHEA:10164]
  Cofactors: Mg(2+)
  Location: Cytoplasm. Secreted. Cell surface
  Function: Catalyzes the reversible conversion of 2-phosphoglycerate (2-PG) into phosphoenolpyruvate (PEP). It is essential for the degradation of carbohydrates via glycolysis.
  Evidence for the pathway: by sequence model
